Extracellular Vesicles Derived from Bone Marrow in an Early Stage of Ionizing Radiation Damage Are Able to Induce Bystander Responses in the Bone Marrow
Extracellular Vesicles Derived from Bone Marrow in an Early Stage of Ionizing Radiation Damage Are Able to Induce Bystander Responses in the Bone Marrow. Dávid Kis, et al. Cells. 2022 Jan;11(1):155. PMC8750882, F12

The Influence of Differentially Expressed miRNAs on the Wnt Pathway. The Wnt signal transduction pathway is an evolutionary conserved pathway regulating basic developmental processes such as progenitor cell proliferation and cell-fate specification [], and it can be downregulated upon exposure to ionizing radiation [,]. The transcription of Wnt-related genes can be regulated by the cytoplasmic concentration of the β-catenin intracellular signal transducer. Without Wnt ligand binding to its receptor Frizzeld [] and co-receptor low-density lipoprotein receptor related 5/6 (LRP5/6) [,,], β-catenin is degraded by a destruction complex, which contains axin, adenomatosus polyposis coli (APC), protein phosphatase 2A (PP2A), and two kinases, glycogen synthase kinase 3 (GSK3) and casein kinase 1α (CK1α). In the β-catenin destruction complex, GSK3 and CK1α phosphorylate β-catenin, leading to its proteosomal degradation []. Upon Wnt ligand binding, the destruction complex is disrupted, and β-catenin is enriched in the cytoplasm, which leads to its nuclear transport. In the nucleus β-catenin binds to lymphoid enhancer-binding factor/T-cell factor (LEF/TCF) proteins, transforming it into a transcriptional activator, leading to the transcription of Wnt target genes [,,,]. In the absence of β-catenin, LEF/TCF block the transcription of Wnt target genes [,]. The Wnt pathway was targeted by multiple differentially expressed miRNAs in the extracellular vesicles. Targets were associated with miRNAs by Diana mirPath v.3. We present our hypothesis of how differentially expressed miRNAs in 2Gy extracellular vesicles isolated from the bone marrow of mice 24 h after irradiation lead to the repression of the Wnt pathway. MiRNAs mostly repress the expression of their targets, so Wnt components targeted by upregulated miRNAs (illustrated in red in the Figure) are supposed to be downregulated, and components targeted by downregulated miRNAs (illustrated in green in the Figure) are supposed to be upregulated, compared to 0Gy samples. Arrows indicate the possible changes in the expression of the proteins targeted by the differentially expressed miRNAs: a red down arrow indicates decreased expression upon miRNA interaction, and a green up arrow indicates increased target expression. Mmu-miR-33-3p, a down-regulated miRNA targets a secreted frizzled-related protein 2 (Sfrp2), which is a Wnt antagonist [,], and nemo-like kinase (NLK), which is an inactivator of β-catenin TCF/LEF transcription complex formation []. The other downregulated miRNA mmu-miR-669o-5p interacts with the BMP and Activin Membrane Bound Inhibitor (Bambi) which can both up- and downregulate the β-catenin signaling [,,]. The upregulated mmu-miR-152-3p targets Wnt10b, which promotes the β-catenin-dependent Wnt signaling pathway []. Wnt receptors are also targeted by upregulated miRNAs: LRP5 by mm-miR-375-3p and FZD5 by mmu-miR-199a-5p. Two Wnt inhibitors are targeted by two upregulated miRNAs: GSK-3β by mmu-miR-199a-5p, and Ctbp2 by mmu-miR-375-3p. Ctbp2 is originally an inhibitor, but some studies indicate that it may also act as an activator of TCF [,]. Thus, it can be seen that downregulated miRNAs target inhibitors, while upregulated miRNAs mostly target Wnt pathway initiators, which indicate an overall downregulation of the Wnt signaling pathway.

Candidate Homo sapiens genes, from OCR of the figure and alias matching: LRP5, WNT10B, FZD5, CTNNB1, SFRP2, NLK, BAMBI, CTBP2
Candidate Mus musculus genes, from OCR of the figure and alias matching: Lrp5, Wnt10b, Fzd5, Ctnnb1, Sfrp2, Nlk, Bambi, da, Ctbp2
